Lfng: innate immunity interactions
Curated in InnateDB. Organism: Mus musculus.

Stat5a physically associates with Lfng promoter (physical association; Lfng DNA). chromatin immunoprecipitation assay, T-helper 2 cell, lung, PMID 24367028